presqualene diphosphate (cpd39948) in ModelSEED biochemistry

formula C30H50O7P2, charge -2; SMILES CC(C)=CCC/C(C)=C/CC/C(C)=C/[C@H]1[C@H](COP(=O)([O-])OP(=O)([O-])O)[C@@]1(C)CC/C=C(\C)CCC=C(C)C; InChIKey ATZKAUGGNMSCCY-VYCBRMPGSA-L

Synonyms: {(1R,2R,3R)-2-[(3E)-4,8-dimethylnona-3,7-dien-1-yl]-2-methyl-3-[(2E,6E)-2,6,10-trimethylundeca-1,5,9-trien-1-yl]cyclopropan-1-yl}methyl diphosphate

ChEBI 57310

Formed in:
- 2 Farnesyldiphosphate => PPi + presqualene diphosphate (rxn49494)
Consumed in:
- NADH + H+ + presqualene diphosphate => NAD + PPi + Supraene (rxn49465)
- NADPH + H+ + presqualene diphosphate => NADP + PPi + Supraene (rxn49466)
- presqualene diphosphate <=> PPi + Dehydrosqualene (rxn50010)
- NADPH + H+ + presqualene diphosphate => NADP + PPi + C30 botryococcene (rxn50284)
- H2O + presqualene diphosphate <=> PPi + hydroxysqualene (rxn52537)
- H2O + presqualene diphosphate => Phosphate + H+ + presqualene monophosphate (rxn56436)